EC 6.3.2.9: UDP-N-acetylmuramoyl-L-alanine--D-glutamate ligase (part 1 of 2)

Other names: D-glutamate-adding enzyme; D-glutamate ligase; MurD synthetase; UDP-Mur-NAC-L-Ala:D-Glu ligase; UDP-N-acetylmuramoylalanine--D-glutamate ligase; UDP-N-acetylmuramoyl-L-alanyl-D-glutamate synthetase; uridine diphospho-N-acetylmuramoylalanyl-D-glutamate synthetase
Class: Ligases (EC 6.-.-.-) > Forming carbon-nitrogen bonds (EC 6.3.-.-) > Acid--amino-acid ligases (peptide synthases) (EC 6.3.2.-)
Reaction catalysed:
- UDP-N-acetyl-alpha-D-muramoyl-L-alanine + D-glutamate + ATP = UDP-N-acetyl-alpha-D-muramoyl-L-alanyl-D-glutamate + ADP + phosphate + H(+)
Rhea reactions: UDP-N-acetyl-alpha-D-muramoyl-L-alanine + D-glutamate + ATP = UDP-N-acetyl-alpha-D-muramoyl-L-alanyl-D-glutamate + ADP + phosphate + H(+) (RHEA:16429)
Comments:
- Involved in the synthesis of a cell-wall peptide in bacteria.
Cofactors recorded on its proteins: Mg(2+) (1)
Pathways recorded on its proteins:
- Cell wall biogenesis; peptidoglycan biosynthesis (475)

Swiss-Prot proteins (475 in 475 organisms):
- Acaryochloris marina (strain MBIC 11017): murD (B0C915)
- Acetivibrio thermocellus (strain ATCC 27405 / DSM 1237 / JCM 9322 / NBRC 103400 / NCIMB 10682 / NRRL B-4536 / VPI 7372) (Clostridium thermocellum): murD (A3DE94)
- Acidobacterium capsulatum (strain ATCC 51196 / DSM 11244 / BCRC 80197 / JCM 7670 / NBRC 15755 / NCIMB 13165 / 161): murD (C1F460)
- Acinetobacter baumannii (strain AB0057): murD (B7I325)
- Acinetobacter baumannii (strain AB307-0294): murD (B7H1N2)
- Acinetobacter baumannii (strain ACICU): murD (B2I1V6)
- Acinetobacter baumannii (strain ATCC 17978 / DSM 105126 / CIP 53.77 / LMG 1025 / NCDC KC755 / 5377): murD (A3M1C6)
- Acinetobacter baylyi (strain ATCC 33305 / BD413 / ADP1): murD (Q6FFC2)
- Agrobacterium fabrum (strain C58 / ATCC 33970) (Agrobacterium tumefaciens (strain C58)): murD (Q8UDM6)
- Albidiferax ferrireducens (strain ATCC BAA-621 / DSM 15236 / T118) (Rhodoferax ferrireducens): murD (Q21SW7)
- Alcanivorax borkumensis (strain ATCC 700651 / DSM 11573 / NCIMB 13689 / SK2): murD (Q0VS04)
- Aliivibrio fischeri (strain ATCC 700601 / ES114) (Vibrio fischeri): murD (Q5E2P8)
- Aliivibrio fischeri (strain MJ11) (Vibrio fischeri): murD (B5FB37)
- Aliivibrio salmonicida (strain LFI1238) (Vibrio salmonicida (strain LFI1238)): murD (B6ELH7)
- Alkaliphilus metalliredigens (strain QYMF): murD (A6TS63)
- Alkaliphilus oremlandii (strain OhILAs) (Clostridium oremlandii (strain OhILAs)): murD (A8MH34)
- Anaeromyxobacter dehalogenans (strain 2CP-C): murD (Q2IG29)
- Anaplasma marginale (strain St. Maries): murD (Q5PBH9)
- Aquifex aeolicus (strain VF5): murD (O67852)
- Aromatoleum aromaticum (strain DSM 19018 / LMG 30748 / EbN1) (Azoarcus sp. (strain EbN1)): murD (Q5P6Z4)
- Bacillus anthracis: murD (Q81WC9)
- Bacillus anthracis (strain A0248): murD (C3P682)
- Bacillus anthracis (strain CDC 684 / NRRL 3495): murD (C3L713)
- Bacillus cereus (strain 03BB102): murD (C1EPS6)
- Bacillus cereus (strain AH187): murD (B7HM33)
- Bacillus cereus (strain AH820): murD (B7JK00)
- Bacillus cereus (strain ATCC 10987 / NRS 248): murD (Q732F6)
- Bacillus cereus (strain ATCC 14579 / DSM 31 / CCUG 7414 / JCM 2152 / NBRC 15305 / NCIMB 9373 / NCTC 2599 / NRRL B-3711): murD (Q819Q2)
- Bacillus cereus (strain B4264): murD (B7H6P8)
- Bacillus cereus (strain G9842): murD (B7IUS2)
- Bacillus cereus (strain Q1): murD (B9IVY9)
- Bacillus cereus (strain ZK / E33L): murD (Q636B4)
- Bacillus cytotoxicus (strain DSM 22905 / CIP 110041 / 391-98 / NVH 391-98): murD (A7GRN8)
- Bacillus licheniformis (strain ATCC 14580 / DSM 13 / JCM 2505 / CCUG 7422 / NBRC 12200 / NCIMB 9375 / NCTC 10341 / NRRL NRS-1264 / Gibson 46): murD (Q65JY2)
- Bacillus mycoides (strain KBAB4) (Bacillus weihenstephanensis): murD (A9VU74)
- Bacillus pumilus (strain SAFR-032): murD (A8FCX9)
- Bacillus subtilis (strain 168): murD (Q03522)
- Bacillus thuringiensis (strain Al Hakam): murD (A0RHT3)
- Bacillus thuringiensis subsp. konkukian (strain 97-27): murD (Q6HEQ2)
- Bacillus velezensis (strain DSM 23117 / BGSC 10A6 / LMG 26770 / FZB42) (Bacillus amyloliquefaciens subsp. plantarum): murD (A7Z4E3)
- Bacteroides fragilis (strain ATCC 25285 / DSM 2151 / CCUG 4856 / JCM 11019 / LMG 10263 / NCTC 9343 / Onslow / VPI 2553 / EN-2): murD (Q5LIJ5)
- Bacteroides fragilis (strain YCH46): murD (Q64ZL9)
- Bacteroides thetaiotaomicron (strain ATCC 29148 / DSM 2079 / JCM 5827 / CCUG 10774 / NCTC 10582 / VPI-5482 / E50): murD (Q8A256)
- Bartonella henselae (strain ATCC 49882 / DSM 28221 / CCUG 30454 / Houston 1) (Rochalimaea henselae): murD (Q6G2Q3)
- Bartonella quintana (strain Toulouse) (Rochalimaea quintana): murD (Q6G122)
- Baumannia cicadellinicola subsp. Homalodisca coagulata: murD (Q1LSW4)
- Bdellovibrio bacteriovorus (strain ATCC 15356 / DSM 50701 / NCIMB 9529 / HD100): murD (Q6MIF8)
- Bifidobacterium adolescentis (strain ATCC 15703 / DSM 20083 / NCTC 11814 / E194a): murD (A1A2F1)
- Bifidobacterium longum (strain DJO10A): murD (B3DQM9)
- Bifidobacterium longum (strain NCC 2705): murD (Q8G4Q6)
- Bifidobacterium longum subsp. infantis (strain ATCC 15697 / DSM 20088 / JCM 1222 / NCTC 11817 / S12): murD (B7GQ76)
- Blochmanniella floridana: murD (Q7VQI9)
- Blochmanniella pennsylvanica (strain BPEN): murD (Q493Q3)
- Bordetella avium (strain 197N): murD (Q2KVF5)
- Bordetella bronchiseptica (strain ATCC BAA-588 / NCTC 13252 / RB50) (Alcaligenes bronchisepticus): murD (Q7WFS0)
- Bordetella parapertussis (strain 12822 / ATCC BAA-587 / NCTC 13253): murD (Q7W4B2)
- Bordetella pertussis (strain Tohama I / ATCC BAA-589 / NCTC 13251): murD (Q7VUQ1)
- Borreliella afzelii (strain PKo) (Borrelia afzelii): murD (Q0SMS3)
- Borreliella burgdorferi (strain ATCC 35210 / DSM 4680 / CIP 102532 / B31) (Borrelia burgdorferi): murD (O51532)
- Borreliella burgdorferi (strain ZS7) (Borrelia burgdorferi): murD (B7J2E8)
- Bradyrhizobium diazoefficiens (strain JCM 10833 / BCRC 13528 / IAM 13628 / NBRC 14792 / USDA 110): murD (Q89FU5)
- Brucella abortus (strain 2308): murD (Q2YM69)
- Brucella abortus biovar 1 (strain 9-941): murD (Q57C76)
- Brucella melitensis biotype 1 (strain ATCC 23456 / CCUG 17765 / NCTC 10094 / 16M): murD (Q8YI68)
- Brucella suis biovar 1 (strain 1330): murD (Q8FZP2)
- Buchnera aphidicola subsp. Acyrthosiphon pisum (strain 5A): murD (B8D916)
- Buchnera aphidicola subsp. Acyrthosiphon pisum (strain APS) (Acyrthosiphon pisum symbiotic bacterium): murD (P57313)
- Buchnera aphidicola subsp. Acyrthosiphon pisum (strain Tuc7): murD (B8D7C1)
- Buchnera aphidicola subsp. Baizongia pistaciae (strain Bp): murD (Q89AQ2)
- Buchnera aphidicola subsp. Schizaphis graminum (strain Sg): murD (Q8K9T2)
- Burkholderia ambifaria (strain ATCC BAA-244 / DSM 16087 / CCUG 44356 / LMG 19182 / AMMD) (Burkholderia cepacia (strain AMMD)): murD (Q0BIK3)
- Burkholderia ambifaria (strain MC40-6): murD (B1YSS2)
- Burkholderia cenocepacia (strain HI2424): murD (A0K484)
- Burkholderia lata (strain ATCC 17760 / DSM 23089 / LMG 22485 / NCIMB 9086 / R18194 / 383): murD (Q39JX2)
- Burkholderia mallei (strain ATCC 23344): murD (Q62GS5)
- Burkholderia mallei (strain NCTC 10229): murD (A2S5U7)
- Burkholderia mallei (strain NCTC 10247): murD (A3MR61)
- Burkholderia mallei (strain SAVP1): murD (A1V0S0)
- Burkholderia multivorans (strain ATCC 17616 / 249): murD (A9AJ18)
- Burkholderia orbicola (strain AU 1054): murD (Q1BZG5)
- Burkholderia orbicola (strain MC0-3): murD (B1JV76)
- Burkholderia pseudomallei (strain 1106a): murD (A3NZL7)
- Burkholderia pseudomallei (strain 1710b): murD (Q3JND6)
- Burkholderia pseudomallei (strain 668): murD (A3NDW6)
- Burkholderia pseudomallei (strain K96243): murD (Q63QJ5)
- Burkholderia thailandensis (strain ATCC 700388 / DSM 13276 / CCUG 48851 / CIP 106301 / E264): murD (Q2SZI5)
- Burkholderia vietnamiensis (strain G4 / LMG 22486) (Burkholderia cepacia (strain R1808)): murD (A4JB92)
- Caldanaerobacter subterraneus subsp. tengcongensis (strain DSM 15242 / JCM 11007 / NBRC 100824 / MB4) (Thermoanaerobacter tengcongensis): murD (Q8R9G4)
- Caldicellulosiruptor bescii (strain ATCC BAA-1888 / DSM 6725 / KCTC 15123 / Z-1320) (Anaerocellum thermophilum): murD (B9MQ99)
- Caldicellulosiruptor saccharolyticus (strain ATCC 43494 / DSM 8903 / Tp8T 6331): murD (A4XI02)
- Campylobacter jejuni (strain RM1221): murD (Q5HW34)
- Campylobacter jejuni subsp. doylei (strain ATCC BAA-1458 / RM4099 / 269.97): murD (A7H4U5)
- Campylobacter jejuni subsp. jejuni serotype O:2 (strain ATCC 700819 / NCTC 11168): murD (Q9PI73)
- Campylobacter jejuni subsp. jejuni serotype O:23/36 (strain 81-176): murD (A1VYE9)
- Campylobacter jejuni subsp. jejuni serotype O:6 (strain 81116 / NCTC 11828): murD (A8FKL9)
- Carboxydothermus hydrogenoformans (strain ATCC BAA-161 / DSM 6008 / Z-2901): murD (Q3AAE4)
- Caulobacter sp. (strain K31): murD (B0T833)
- Caulobacter vibrioides (strain ATCC 19089 / CIP 103742 / CB 15) (Caulobacter crescentus): murD (Q9A597)
- Caulobacter vibrioides (strain NA1000 / CB15N) (Caulobacter crescentus): murD (B8H096)
- Cereibacter sphaeroides (strain ATCC 17023 / DSM 158 / JCM 6121 / CCUG 31486 / LMG 2827 / NBRC 12203 / NCIMB 8253 / ATH 2.4.1.) (Rhodobacter sphaeroides): murD (Q3J4M6)
- Cereibacter sphaeroides (strain ATCC 17025 / ATH 2.4.3) (Rhodobacter sphaeroides): murD (A4WQD2)
- Cereibacter sphaeroides (strain ATCC 17029 / ATH 2.4.9) (Rhodobacter sphaeroides): murD (A3PHS4)
- Cereibacter sphaeroides (strain KD131 / KCTC 12085) (Rhodobacter sphaeroides): murD (B9KNJ5)
- Chelativorans sp. (strain BNC1): murD (Q11GS3)
- Chlamydia abortus (strain DSM 27085 / S26/3) (Chlamydophila abortus): murD (Q5L521)
- Chlamydia caviae (strain ATCC VR-813 / DSM 19441 / 03DC25 / GPIC) (Chlamydophila caviae): murD (Q821S1)
- Chlamydia felis (strain Fe/C-56) (Chlamydophila felis): murD (Q255W7)
- Chlamydia muridarum (strain MoPn / Nigg): murD (Q9PLG5)
- Chlamydia pneumoniae (Chlamydophila pneumoniae): murD (Q9Z705)
- Chlamydia trachomatis serovar A (strain ATCC VR-571B / DSM 19440 / HAR-13): murD (Q3KKT4)
- Chlamydia trachomatis serovar D (strain ATCC VR-885 / DSM 19411 / UW-3/Cx): murD (O84763)
- Chlamydia trachomatis serovar L2 (strain ATCC VR-902B / DSM 19102 / 434/Bu): murD (B0B8Y4)
- Chlamydia trachomatis serovar L2b (strain UCH-1/proctitis): murD (B0BAL3)
- Chlorobaculum parvum (strain DSM 263 / NCIMB 8327) (Chlorobium vibrioforme subsp. thiosulfatophilum): murD (B3QLW6)
- Chlorobaculum tepidum (strain ATCC 49652 / DSM 12025 / NBRC 103806 / TLS) (Chlorobium tepidum): murD (Q8KGD2)
- Chlorobium chlorochromatii (strain CaD3): murD (Q3ANV5)
- Chlorobium limicola (strain DSM 245 / NBRC 103803 / 6330): murD (B3EIL0)
- Chlorobium luteolum (strain DSM 273 / BCRC 81028 / 2530) (Pelodictyon luteolum): murD (Q3B127)
- Chlorobium phaeobacteroides (strain BS1): murD (B3EQC0)
- Chlorobium phaeobacteroides (strain DSM 266 / SMG 266 / 2430): murD (A1BJY0)
- Chlorobium phaeovibrioides (strain DSM 265 / 1930) (Prosthecochloris vibrioformis (strain DSM 265)): murD (A4SH04)
- Chloroherpeton thalassium (strain ATCC 35110 / GB-78): murD (B3QWT5)
- Christiangramia forsetii (strain DSM 17595 / CGMCC 1.15422 / KT0803) (Gramella forsetii): murD (A0M529)
- Chromobacterium violaceum (strain ATCC 12472 / DSM 30191 / JCM 1249 / CCUG 213 / NBRC 12614 / NCIMB 9131 / NCTC 9757 / MK): murD (Q7NPZ7)
- Chromohalobacter israelensis (strain ATCC BAA-138 / DSM 3043 / CIP 106854 / NCIMB 13768 / 1H11) (Chromohalobacter salexigens): murD (Q1QVG5)
- Citrifermentans bemidjiense (strain ATCC BAA-1014 / DSM 16622 / JCM 12645 / Bem) (Geobacter bemidjiensis): murD (B5EBP9)
- Clostridioides difficile (strain 630) (Peptoclostridium difficile): murD (Q182Y7)
- Clostridium acetobutylicum (strain ATCC 824 / DSM 792 / JCM 1419 / IAM 19013 / LMG 5710 / NBRC 13948 / NRRL B-527 / VKM B-1787 / 2291 / W): murD (Q97EB9)
- Clostridium beijerinckii (strain ATCC 51743 / NCIMB 8052) (Clostridium acetobutylicum): murD (A6LPL7)
- Clostridium botulinum (strain 657 / Type Ba4): murD (C3KVT7)
- Clostridium botulinum (strain ATCC 19397 / Type A): murD (A7FZA3)
- Clostridium botulinum (strain Alaska E43 / Type E3): murD (B2UXV7)
- Clostridium botulinum (strain Eklund 17B / Type B): murD (B2TIC9)
- Clostridium botulinum (strain Hall / ATCC 3502 / NCTC 13319 / Type A): murD (A5I7P2)
- Clostridium botulinum (strain Kyoto / Type A2): murD (C1FNC3)
- Clostridium botulinum (strain Langeland / NCTC 10281 / Type F): murD (A7GJB0)
- Clostridium botulinum (strain Loch Maree / Type A3): murD (B1KTB9)
- Clostridium botulinum (strain Okra / Type B1): murD (B1IGJ0)
- Clostridium kluyveri (strain ATCC 8527 / DSM 555 / NBRC 12016 / NCIMB 10680 / K1): murD (A5N4L3)
- Clostridium kluyveri (strain NBRC 12016): murD (B9DY75)
- Clostridium novyi (strain NT): murD (A0PXN6)
- Clostridium perfringens (strain 13 / Type A): murD (Q8XHM4)
- Clostridium perfringens (strain ATCC 13124 / DSM 756 / JCM 1290 / NCIMB 6125 / NCTC 8237 / Type A): murD (Q0TMJ3)
- Clostridium perfringens (strain SM101 / Type A): murD (Q0SQ91)
- Clostridium tetani (strain Massachusetts / E88): murD (Q899G5)
- Colwellia psychrerythraea (strain 34H / ATCC BAA-681) (Vibrio psychroerythus): murD (Q47VQ7)
- Corynebacterium diphtheriae (strain ATCC 700971 / NCTC 13129 / Biotype gravis): murD (Q6NGC6)
- Corynebacterium efficiens (strain DSM 44549 / YS-314 / AJ 12310 / JCM 11189 / NBRC 100395): murD (Q8FNT8)
- Corynebacterium jeikeium (strain K411): murD (Q4JW97)
- Corynebacterium urealyticum (strain ATCC 43042 / DSM 7109): murD (B1VHC6)
- Coxiella burnetii (strain CbuG_Q212) (Coxiella burnetii (strain Q212)): murD (B6J2Q5)
- Coxiella burnetii (strain CbuK_Q154) (Coxiella burnetii (strain Q154)): murD (B6J5K6)
- Coxiella burnetii (strain Dugway 5J108-111): murD (A9KER6)
- Coxiella burnetii (strain RSA 331 / Henzerling II): murD (A9NA40)
- Coxiella burnetii (strain RSA 493 / Nine Mile phase I): murD (Q83F20)
- Crocosphaera subtropica (strain ATCC 51142 / BH68) (Cyanothece sp. (strain ATCC 51142)): murD (B1X090)
- Cupriavidus metallidurans (strain ATCC 43123 / DSM 2839 / NBRC 102507 / CH34) (Ralstonia metallidurans): murD (Q1LIM4)
- Cupriavidus pinatubonensis (strain JMP 134 / LMG 1197) (Cupriavidus necator (strain JMP 134)): murD (Q46WZ2)
- Cutibacterium acnes (strain DSM 16379 / KPA171202) (Propionibacterium acnes): murD (Q6A9Q4)
- Cyanothece sp. (strain PCC 7425 / ATCC 29141): murD (B8HW13)
- Cytophaga hutchinsonii (strain ATCC 33406 / DSM 1761 / CIP 103989 / NBRC 15051 / NCIMB 9469 / D465): murD (Q11RH3)
- Dechloromonas aromatica (strain RCB): murD (Q47AA2)
- Deinococcus geothermalis (strain DSM 11300 / CIP 105573 / AG-3a): murD (Q1J147)
- Deinococcus radiodurans (strain ATCC 13939 / DSM 20539 / JCM 16871 / CCUG 27074 / LMG 4051 / NBRC 15346 / NCIMB 9279 / VKM B-1422 / R1): murD (Q9RRJ4)
- Desulfatibacillum aliphaticivorans: murD (B8FBS0)
- Desulfitobacterium hafniense (strain DSM 10664 / DCB-2): murD (B8FT58)
- Desulfitobacterium hafniense (strain Y51): murD (Q24TE4)
- Desulforamulus reducens (strain ATCC BAA-1160 / DSM 100696 / MI-1) (Desulfotomaculum reducens): murD (A4J2A9)
- Desulfosudis oleivorans (strain DSM 6200 / JCM 39069 / Hxd3) (Desulfococcus oleovorans): murD (A8ZXW5)
- Desulfotalea psychrophila (strain LSv54 / DSM 12343): murD (Q6AJ52)
- Desulfovibrio desulfuricans (strain ATCC 27774 / DSM 6949 / MB): murD (B8IZT9)
- Dinoroseobacter shibae (strain DSM 16493 / NCIMB 14021 / DFL 12): murD (A8LS92)
- Elusimicrobium minutum (strain Pei191): murD (B2KEW4)
- Enterococcus faecalis (strain ATCC 700802 / V583): murD (O07108)
- Enterococcus hirae: murD (O07669)
- Escherichia coli (strain K12): murD (P14900)
- Escherichia coli (strain UTI89 / UPEC): murD (Q1RGA7)
- Escherichia coli O157:H7: murD (Q8X9Y9)
- Escherichia coli O6:H1 (strain CFT073 / ATCC 700928 / UPEC): murD (Q8FL65)
- Escherichia coli O6:K15:H31 (strain 536 / UPEC): murD (Q0TLQ1)
- Exiguobacterium artemiae (strain DSM 17290 / CCUG 55495 / CIP 109462 / JCM 13490 / 255-15) (Exiguobacterium sibiricum): murD (B1YIT8)
- Fervidobacterium nodosum (strain ATCC 35602 / DSM 5306 / Rt17-B1): murD (A7HNT0)
- Francisella philomiragia subsp. philomiragia (strain ATCC 25017 / CCUG 19701 / FSC 153 / O#319-036): murD (B0TZ72)
- Francisella tularensis subsp. holarctica (strain FTNF002-00 / FTA): murD (A7NDX4)
- Francisella tularensis subsp. holarctica (strain LVS): murD (Q2A1Z9)
- Francisella tularensis subsp. holarctica (strain OSU18): murD (Q0BKM8)
- Francisella tularensis subsp. mediasiatica (strain FSC147): murD (B2SDR8)
- Francisella tularensis subsp. novicida (strain ATCC 15482 / CCUG 33449 / U112): murD (A0Q5C2)
- Francisella tularensis subsp. tularensis (strain FSC 198): murD (Q14J05)
- Francisella tularensis subsp. tularensis (strain SCHU S4 / Schu 4): murD (Q5NHK3)
- Francisella tularensis subsp. tularensis (strain WY96-3418): murD (A4IZG9)
- Frankia casuarinae (strain DSM 45818 / CECT 9043 / HFP020203 / CcI3): murD (Q2JD52)
- Fusobacterium nucleatum subsp. nucleatum (strain ATCC 25586 / DSM 15643 / BCRC 10681 / CIP 101130 / JCM 8532 / KCTC 2640 / LMG 13131 / VPI 4355): murD (Q8RDQ1)
- Geobacillus kaustophilus (strain HTA426): murD (Q5L0X7)
- Geobacillus sp. (strain WCH70): murD (C5D8M2)
- Geobacter metallireducens (strain ATCC 53774 / DSM 7210 / GS-15): murD (Q39YM1)
- Geobacter sp. (strain M21): murD (C6DZK4)
- Geobacter sulfurreducens (strain ATCC 51573 / DSM 12127 / PCA): murD (Q748D4)
- Geotalea daltonii (strain DSM 22248 / JCM 15807 / FRC-32) (Geobacter daltonii): murD (B9M170)
- Geotalea uraniireducens (strain Rf4) (Geobacter uraniireducens): murD (A5G8K2)
- Gloeobacter violaceus (strain ATCC 29082 / PCC 7421): murD (Q7NEZ5)
- Gloeothece citriformis (strain PCC 7424) (Cyanothece sp. (strain PCC 7424)): murD (B7KH28)
- Gluconobacter oxydans (strain 621H) (Gluconobacter suboxydans): murD (Q5FUJ7)
- Haemophilus ducreyi (strain 35000HP / ATCC 700724): murD (Q7VP56)
- Haemophilus influenzae (strain 86-028NP): murD (Q4QLG0)
- Haemophilus influenzae (strain ATCC 51907 / DSM 11121 / KW20 / Rd): murD (P45063)
- Haemophilus influenzae (strain PittEE): murD (A5UCX0)
- Haemophilus influenzae (strain PittGG): murD (A5UIR0)
- Hahella chejuensis (strain KCTC 2396): murD (Q2S9Z0)
- Halalkalibacterium halodurans (strain ATCC BAA-125 / DSM 18197 / FERM 7344 / JCM 9153 / C-125) (Bacillus halodurans): murD (Q9K9S8)
- Helicobacter pylori (strain ATCC 700392 / 26695) (Campylobacter pylori): murD (O25236)
- Helicobacter pylori (strain DSM 105292 / G27): murD (B5Z6L9)
- Helicobacter pylori (strain HPAG1): murD (Q1CU35)
- Helicobacter pylori (strain J99 / ATCC 700824) (Campylobacter pylori J99): murD (Q9ZLY0)
- Hydrogenobaculum sp. (strain Y04AAS1): murD (B4U609)
- Hydrogenovibrio crunogenus (strain DSM 25203 / XCL-2) (Thiomicrospira crunogena): murD (Q31I61)
- Idiomarina loihiensis (strain ATCC BAA-735 / DSM 15497 / L2-TR): murD (Q5R0M3)
- Jannaschia sp. (strain CCS1): murD (Q28NN2)
- Koribacter versatilis (strain Ellin345): murD (Q1IKG8)
- Lachnoclostridium phytofermentans (strain ATCC 700394 / DSM 18823 / ISDg) (Clostridium phytofermentans): murD (A9KLU2)
- Lachnospira eligens (strain ATCC 27750 / DSM 3376 / VPI C15-48 / C15-B4) (Eubacterium eligens): murD (C4Z534)
- Lacticaseibacillus casei (strain BL23) (Lactobacillus casei): murD (B3WDY1)
- Lacticaseibacillus paracasei (strain ATCC 334 / BCRC 17002 / CCUG 31169 / CIP 107868 / KCTC 3260 / NRRL B-441) (Lactobacillus paracasei): murD (Q039R8)
- Lactiplantibacillus plantarum (strain ATCC BAA-793 / NCIMB 8826 / WCFS1) (Lactobacillus plantarum): murD (Q88V80)
- Lactobacillus acidophilus (strain ATCC 700396 / NCK56 / N2 / NCFM): murD (Q5FKV3)
- Lactobacillus delbrueckii subsp. bulgaricus (strain ATCC 11842 / DSM 20081 / BCRC 10696 / JCM 1002 / NBRC 13953 / NCIMB 11778 / NCTC 12712 / WDCM 00102 / Lb 14): murD (Q1GAT6)
- Lactobacillus delbrueckii subsp. bulgaricus (strain ATCC BAA-365 / Lb-18): murD (Q04B73)
- Lactobacillus gasseri (strain ATCC 33323 / DSM 20243 / BCRC 14619 / CIP 102991 / JCM 1131 / KCTC 3163 / NCIMB 11718 / NCTC 13722 / AM63): murD (Q042P8)
- Lactobacillus helveticus (strain DPC 4571): murD (A8YUN8)
- Lactobacillus johnsonii (strain CNCM I-12250 / La1 / NCC 533): murD (Q74JY5)
